Regulon: CzrA regulon
Species: Clostridium bolteae ATCC BAA-613
Database: RegPrecise 3
Biological process: Zinc resistance; Nickel resistance; Copper resistance; Cobalt resistance; Cadmium resistance
Effector: Zinc ion, (Zn2+); Silver ion, (Ag+); Nickel ion, (Ni2+); Copper ion, (Cu2+); Cobalt ion, (Co2+); Cadmium, ion (Cd2+)
Regulator family: ArsR
Regulator locus tag: CLOBOL_01424
Regulog: CzrA - Clostridia-3
Regulator type: Transcription factor
Regulation mode: repressor
Size: 3 genes in 1 operons
Method: comparative genomics reconstruction; positions are relative to the first gene's start codon

Regulated operons:
- czrA-PF00403-cadA. Site: CATATGAACAATCATTCATATG at -55 (score 6.2). Genes: czrA (CLOBOL_01424): Cadmium-dependent transcriptuin regulator, ArsR family; PF00403 (CLOBOL_01423): Heavy-metal-associated domain; cadA (CLOBOL_01422): Lead, cadmium, zinc and mercury transporting ATPase (EC 3.6.3.3) (EC 3.6.3.5); Copper-translocating P-type ATPase (EC 3.6.3.4).
